Parasitophorous vacuole proteins

Organism: Plasmodium falciparum 3D7
Source: Malaria Parasite Metabolic Pathways (MPMP)

Roles in the map and the genes that fill them:
- PF3D7_1464600: serine/threonine protein phosphatase uis2, putative
- PF3D7_1123500: Golgi protein 2
- PF3D7_0629200: DnaJ protein, putative
- PF3D7_1352500: thioredoxin-related protein, putative
- PF3D7_1462300: GTP-binding protein, putative
- PF3D7_0912400: alkaline phosphatase, putative
- PF3D7_1135400
- PF3D7_1024800: exported protein 3
- PF3D7_1310500: er membrane protein complex subunit 7, putative
- PF3D7_1226900: parasitophorous vacuolar protein 2
- PF3D7_1013300: conserved Plasmodium protein, unknown function

Category: Physiology > Other organelles; Physiology > Other organelles
